Possible Homo sapiens genes, matched automatically to the figure's text: ATG7, ATG12, ATG3, ATG10, ATG5, ULK1, ATG13

Caption: Formation of autophagasomes in autophagy. Initiation of the phagaphore can be induced by two signaling complexes–one containing Beclin-1/Vps34 and the other Atg13/ULK1/FIP200. Elongation /maturation of the phagophore is mediated by two protein conjugation pathways–one in which Atg12 becomes conjugated to Atg5 through a pathway mediated by the Atg7 activating enzyme and the Atg10 conjugating enzyme. In the other pathway, LC3 or its paralogs, GABARAP and GATE16, become conjugated to phagophore bound phosphatidylethanolamine through a pathway mediated by the Atg7 activating enzyme, the Atg3 conjugating enzyme and the Atg12-Atg5/Atg16 ligase-like complex.
Paper: Proteolysis in illness-associated skeletal muscle atrophy: from pathways to networks. Simon S. Wing, et al. Crit Rev Clin Lab Sci. ;48(2):49-70. PMC5734931, F2
Pathway figure: Formation of autophagasomes in autophagy
